Data on one enzyme class from the literature (BRENDA) (part 1 of 3)
Reaction: stearoyl-[acyl-carrier protein] + 2 reduced ferredoxin [iron-sulfur] cluster + O2 + 2 H+ = oleoyl-[acyl-carrier protein] + 2 oxidized ferredoxin [iron-sulfur] cluster + 2 H2O

Jaworski, J.G.; Stumpf, P.K. Fat metabolism in higher plants. Properties of a soluble stearyl-acyl carrier protein desaturase from maturing Carthamus tinctorius (1974), Arch. Biochem. Biophys., 162, 158-165.
Organisms: Carthamus tinctorius
Reaction and mechanism: stearoyl-[acyl-carrier protein] + 2 reduced ferredoxin [iron-sulfur] cluster + O2 + 2 H+ = oleoyl-[acyl-carrier protein] + 2 oxidized ferredoxin [iron-sulfur] cluster + 2 H2O (specific for stearoyl-CoA)
Substrates and products: stearoyl-CoA + electron donor + O2 -> 9-octadecenoyl-CoA + acceptor + H2O; stearoyl-[acyl-carrier protein] + reduced acceptor + O2 -> oleoyl-[acyl-carrier protein] + acceptor + H2O (no activity with NADH); stearoyl-[acyl-carrier protein] + reduced acceptor + O2 -> oleoyl-[acyl-carrier protein] + acceptor + H2O (electron donor NADPH); stearoyl-[acyl-carrier protein] + reduced acceptor + O2 -> oleoyl-[acyl-carrier protein] + acceptor + H2O (a system composed of ferredoxin, grana lamellae, ascorbic acid, dichlorophenolindophenol and light is the most effective reductant); stearoyl-[acyl-carrier protein] + reduced acceptor + O2 -> oleoyl-[acyl-carrier protein] + acceptor + H2O (enzyme is specific for stearoyl-CoA)
Cofactors: Ferredoxin (required for activity); NADH is ineffective as electron donor; NADPH
Activators (+): dithiothreitol (enhances activity); reduced glutathione (enhances activity)
Inhibitors (-): beta-mercaptoethanol; cytochrome c3; cytochrome c553; FAD; FMN; KCN (1 mM, strong inhibition); not inhibited by CO
KM: 0.002 mM for NADPH
Localisation: cytoplasm
Source tissue: cotyledon; seed

Nagai, J.; Bloch, K. Enzymatic desaturation of stearyl acyl carrier protein (1968), J. Biol. Chem., 243, 4626-4633.
Organisms: Euglena gracilis
Reaction and mechanism: stearoyl-[acyl-carrier protein] + 2 reduced ferredoxin [iron-sulfur] cluster + O2 + 2 H+ = oleoyl-[acyl-carrier protein] + 2 oxidized ferredoxin [iron-sulfur] cluster + 2 H2O (enzyme acts on derivatives of a number of long-chain fatty acids, requires ferredoxin, formerly EC 1.14.99.6)
Substrates and products: stearoyl-CoA + electron donor + O2 -> 9-octadecenoyl-CoA + acceptor + H2O (purified reconstituted enzyme shows same activity as with stearoyl-[acyl-carrier-protein], no activity in crude extracts); stearoyl-[acyl-carrier protein] + reduced acceptor + O2 -> oleoyl-[acyl-carrier protein] + acceptor + H2O (no activity with NADH); stearoyl-[acyl-carrier protein] + reduced acceptor + O2 -> oleoyl-[acyl-carrier protein] + acceptor + H2O (electron donor NADPH); stearoyl-[acyl-carrier protein] + reduced acceptor + O2 -> oleoyl-[acyl-carrier protein] + acceptor + H2O (purified enzyme is not active with NADH); stearoyl-[acyl-carrier protein] + reduced acceptor + O2 -> oleoyl-[acyl-carrier protein] + acceptor + H2O (enzyme acts on derivatives of a number of long chain fatty acids)
Cofactors: Ferredoxin (stearyl acyl carrier protein desaturase system consists of 3 components: a reduced NADPH-oxidoreductase, a desaturase and ferredoxin); NADH is ineffective as electron donor; NADPH
Inhibitors (-): FAD (0.005 mM, 74% inhibition); FMN (0.006 mM, 73% inhibition); KCN (0.01 mM, 50% inhibition, 0.1 mM, 80% inhibition); not inhibited by CO
Localisation: soluble
Storage: 0°C, 10 h, 50% loss of activity

Knutzon, D.S.; Scherer, D.E.; Schreckengost, W.E. Nucleotide sequence of a complementary DNA clone encoding stearoyl-acyl carrier protein desaturase from castor bean, Ricinus communis (1991), Plant Physiol., 96, 344-345.
Organisms: Ricinus communis
Cofactors: Ferredoxin required for activity

Shanklin, J.; Somerville, C. Stearoyl-acyl-carrier-protein desaturase from higher plants is structurally unrelated to the animal and fungal homologs (1991), Proc. Natl. Acad. Sci. USA, 88, 2510-2514.
Organisms: Cucumis sativus, Persea americana, Ricinus communis
Substrates and products: stearoyl-[acyl-carrier protein] + reduced acceptor + O2 -> oleoyl-[acyl-carrier protein] + acceptor + H2O (electron donor NADPH) [Persea americana]
Cofactors: Ferredoxin [Cucumis sativus, Persea americana, Ricinus communis]; NADPH [Persea americana]
Activators (+): catalase (5-10fold stimulation) [Persea americana]
Specific activity: 0.065 µmol/min/mg [Persea americana]
Cloning: full-length cDNA clone [Cucumis sativus]

Thompson, G.A.; Scherer, D.E.; Foxall-van Aken, S.; Kenny, J.W.; Young, H.L.; Shitani, D.K.; Kridl, J.C.; Knauf, V.C. Primary structures of the precursor and mature forms of stearoyl-acyl carrier protein desaturase from safflower embryos and requirement of ferredoxin for enzyme activity (1991), Proc. Natl. Acad. Sci. USA, 88, 2578-2582.
Organisms: Carthamus tinctorius
Natural substrates and products: stearoyl-[acyl-carrier protein] + electron donor + O2 -> oleoyl-[acyl-carrier protein] + acceptor + H2O (enzyme catalyzes the principal conversion of saturated fatty acids to unsaturated fatty acids in synthesis of vegetable oils)
Cofactors: Ferredoxin (required for activity)
Source tissue: embryo; seed
Cloning: expression of cDNA in Escherichia coli
Purification: aceton powder, anion-exchange, affinity chromatography on acyl-carrier protein-Sepharose

McKeon, T.A.; Stumpf, P.K. Purification and characterization of the stearoyl-acyl carrier protein desaturase and the acyl-acyl carrier protein thioesterase from maturing seeds of safflower (1982), J. Biol. Chem., 257, 12141-12147.
Organisms: Carthamus tinctorius
Natural substrates and products: stearoyl-[acyl-carrier protein] + electron donor + O2 -> oleoyl-[acyl-carrier protein] + acceptor + H2O (involved in oleic acid biosynthesis)
Substrates and products: palmitoyl-[acyl-carrier protein] + reduced acceptor + O2 -> 9-hexadecenoyl-[acyl-carrier protein] + acceptor + H2O (1% of activity with stearoyl-[acyl-carrier-protein]); stearoyl-CoA + electron donor + O2 -> 9-octadecenoyl-CoA + acceptor + H2O (5% of activity with stearoyl-[acyl-carrier-protein]); stearoyl-[acyl-carrier protein] + reduced acceptor + O2 -> oleoyl-[acyl-carrier protein] + acceptor + H2O (enzyme is specific for stearoyl-CoA)
Activators (+): catalase (3fold stimulation of purified enzyme, 4-5fold increase of activity in crude extracts)
KM: 0.00038 mM for stearoyl-[acyl-carrier protein]; 0.00051 mM for palmitoyl-[acyl-carrier protein]; 0.0083 mM for stearoyl-CoA
Specific activity: 0.11 µmol/min/mg
Source tissue: seed
Subunits: dimer (2 * 36000, SDS-PAGE)
Molecular weight: 36000 Da (2 * 36000, SDS-PAGE); 68000 Da (gel filtration)
Storage: -70°C, 50% glycerol, 0.1% bovine serum albumin, 100 mM potassium phosphate buffer, pH 6.8, at least 2 months, no loss of activity; 4°C, overnight, 30% loss of activity

Schneider, G.; Lindquist, Y.; Shanklin, J.; Somerville, C. Preliminary crystallographic data for stearoyl-acyl carrier protein desaturase from castor seed (1992), J. Mol. Biol., 225, 561-564.
Organisms: Ricinus communis
Source tissue: seed
Crystal structure: hanging drop vapor diffusion, 12-18 mg/ml enzyme solution, reservoir solution contains 100 mM cacodylate buffer, pH 5.4, 200 mM magnesium acetate and 12-18% polyethyleneglycol 8000, needle shaped crystals too thin for X-ray study

McKeon, T.A.; Stumpf, P.K. Stearoyl-acyl carrier protein desaturase from safflower seeds (1981), Methods Enzymol., 71, 275-281.
Organisms: Carthamus tinctorius
Natural substrates and products: stearoyl-[acyl-carrier protein] + electron donor + O2 -> oleoyl-[acyl-carrier protein] + acceptor + H2O (involved in oleic acid biosynthesis)
Substrates and products: palmitoyl-[acyl-carrier protein] + reduced acceptor + O2 -> 9-hexadecenoyl-[acyl-carrier protein] + acceptor + H2O; stearoyl-CoA + electron donor + O2 -> 9-octadecenoyl-CoA + acceptor + H2O; stearoyl-[acyl-carrier protein] + reduced acceptor + O2 -> oleoyl-[acyl-carrier protein] + acceptor + H2O (electron donor NADPH-ferredoxin(II))
Activators (+): catalase
KM: 0.06 mM for O2
Specific activity: assay procedure; 0.11 µmol/min/mg
Source tissue: seed
Thermal stability: 50 °C (1 min, inactivation)
Stability: unstable to dialysis

Nagai, J.; Bloch, K. Enzymatic desaturation of stearyl acyl carrier protein (1966), J. Biol. Chem., 241, 1925-1927.
Organisms: Euglena gracilis, Spinacia oleracea
Substrates and products: stearoyl-[acyl-carrier protein] + reduced acceptor + O2 -> oleoyl-[acyl-carrier protein] + acceptor + H2O (electron donor NADPH) [Euglena gracilis, Spinacia oleracea]
Cofactors: Ferredoxin [Spinacia oleracea]; Ferredoxin (stearyl acyl carrier protein desaturase system consists of 3 components: a reduced NADPH-oxidoreductase, a desaturase and ferredoxin) [Euglena gracilis]; NADPH [Euglena gracilis, Spinacia oleracea]
Inhibitors (-): not inhibited by CO [Euglena gracilis]
Localisation: chloroplast [Euglena gracilis, Spinacia oleracea]
Storage: frozen state, 1 month, complete loss of activity [Euglena gracilis, Spinacia oleracea]

Stumpf, P.K.; Porra, R.J. Lipid biosynthesis in developing and germinating soybean cotyledons. The formation of oleate by a soluble stearyl acyl carrier protein desaturase (1976), Arch. Biochem. Biophys., 176, 63-70.
Organisms: Glycine max
Cofactors: Ferredoxin; NADPH
Localisation: cytosol
Source tissue: cotyledon; seed (found in developing seeds, 15-50 days after flowering, not in germinated seeds)
pH optimum: 6
pH range: 5.5-7.7 (pH 5.5: about 50% activity, pH 7.7: about 50% activity)

Fox, B.G.; Shanklin, J.; Somerville, C.; Munck, E. Stearoyl-acyl carrier protein DELTA9 desaturase from Ricinus communis is a diiron-oxo protein (1993), Proc. Natl. Acad. Sci. USA, 90, 2486-2490.
Organisms: Ricinus communis
Cofactors: Ferredoxin
Metals and ions: Iron (3.85 mol of iron per mol of holoenzyme, dimeric enzyme may contain a pair of identical diiron-oxo clusters)
Subunits: dimer (alpha2, 2 * 37000, recombinant enzyme lacking a putative transit peptide, SDS-PAGE)
Molecular weight: 37000 Da (alpha2, 2 * 37000, recombinant enzyme lacking a putative transit peptide, SDS-PAGE); 75000 Da (recombinant enzyme lacking a putative transit peptide)
Purification: recombinant enzyme lacking a putative transit peptide

Schultz, D.; Cahoon, E.B.; Shanklin, J.; Craig, R.; Cox-Foster, D.L.; Mumma, R.O.; Medford, J.I. Expression of a DELTA9 14:0-acyl carrier protein fatty acid desaturase gene is necessary for the production of w5 anacardic acids found in pest-resistant geranium (Pelargonium xhortorum) (1996), Proc. Natl. Acad. Sci. USA, 93, 8771-8775.
Organisms: Pelargonium x hortorum
Substrates and products: palmitoyl-[acyl-carrier protein] + reduced acceptor + O2 -> 9-hexadecenoyl-[acyl-carrier protein] + acceptor + H2O; tetradecanoyl-[acyl-carrier protein] + reduced acceptor + O2 -> 9-tetradecenoyl-[acyl-carrier protein] + acceptor + H2O (3fold more active as with palmitoyl-[acyl-carrier protein], very low activity with dodecanoyl-[acyl-carrier protein] and stearoyl-[acyl-carrier protein])
Cofactors: Ferredoxin
Subunits: x * 39000, recombinant enzyme, SDS-PAGE, predicted from nucleotide sequence
Molecular weight: 39000 Da (x * 39000, recombinant enzyme, SDS-PAGE, predicted from nucleotide sequence)
Cloning: expression of cDNA in Escherichia coli
Purification: recombinant enzyme

Cahoon, E.B.; Lindqvist, Y.; Schneider, G.; Shanklin, J. Redesign of soluble fatty acid desaturases from plants from altered substrate specificity and double bond position (1997), Proc. Natl. Acad. Sci. USA, 94, 4872-4877.
Organisms: Ricinus communis
Cofactors: Ferredoxin
Variants: L118F/P179I (15fold higher activity with palmitoyl-[acyl-carrier protein] than wild-type enzyme, low DELTA10 desaturase activity)

Cahoon, E.B.; Coughlan, S.J.; Shanklin, J. Characterization of a structurally and functionally diverged acyl-acyl carrier protein desaturase from milkweed seed (1997), Plant Mol. Biol., 33, 1105-1110.
Organisms: Asclepias syriaca
Substrates and products: palmitoyl-[acyl-carrier protein] + reduced acceptor + O2 -> 9-hexadecenoyl-[acyl-carrier protein] + acceptor + H2O (8% of activity with stearoyl-[acyl-carrier-protein], 7fold higher activity than the enzyme from castor); stearoyl-[acyl-carrier protein] + reduced acceptor + O2 -> oleoyl-[acyl-carrier protein] + acceptor + H2O; tetradecanoyl-[acyl-carrier protein] + reduced acceptor + O2 -> 9-tetradecenoyl-[acyl-carrier protein] + acceptor + H2O (3% of activity with stearoyl-[acyl-carrier-protein], 30fold higher activity than castor enzyme)
Cofactors: Ferredoxin
Source tissue: seed
Cloning: expression in Escherichia coli

Cahoon, E.B.; Shah, S.; Shanklin, J.; Browse, J. A determinant of substrate specificity predicted from the acyl-acyl carrier protein desaturase of developing cat's claw seed (1998), Plant Physiol., 117, 593-598.
Organisms: Bignonia unguis-cati, Ricinus communis
Substrates and products: palmitoyl-[acyl-carrier protein] + reduced acceptor + O2 -> 9-hexadecenoyl-[acyl-carrier protein] + acceptor + H2O (4fold lower activity with stearoyl-[acyl-carrier protein] and myristoyl-[acyl-carrier protein]) [Bignonia unguis-cati]
Cofactors: Ferredoxin [Ricinus communis, Bignonia unguis-cati]
Source tissue: seed [Ricinus communis, Bignonia unguis-cati]
Variants: L118W (100% activity with palmitoyl-[acyl-carrier protein], 89% activity with stearoyl-[acyl-carrier protein] and 8.2% activity with myristoyl-[acyl-carrier protein], wild-type is only active with stearoyl-[acyl-carrier protein]) [Ricinus communis]
Cloning: expression in Escherichia coli [Bignonia unguis-cati]
Purification: recombinant enzyme [Bignonia unguis-cati]

Broadwater, J.A.; Ai, J.; Loehr, T.M.; Sanders-Loehr, J.; Fox, B.G. Peroxodiferric intermediate of stearoyl-acyl carrier protein DELTA9 desaturase: oxidase reactivity during single turnover and implications for the mechanism of desaturation (1998), Biochemistry, 37, 14664-14671.
Organisms: Ricinus communis
Reaction and mechanism: stearoyl-[acyl-carrier protein] + 2 reduced ferredoxin [iron-sulfur] cluster + O2 + 2 H+ = oleoyl-[acyl-carrier protein] + 2 oxidized ferredoxin [iron-sulfur] cluster + 2 H2O (peroxodiferric intermediate is suggested)
Substrates and products: stearoyl-[acyl-carrier protein] + reduced ferredoxin + O2 + H+ <=> oleoyl-[acyl-carrier protein] + oxidized ferredoxin + H2O
Cofactors: Ferredoxin
Metals and ions: Iron
kcat: 0.333-0.5 s-1 for stearoyl-[acyl-carrier protein]

Haas, J.A.; Fox, B.G. Role of hydrophobic partitioning in substrate selectivity and turnover of the ricinus communis stearoyl acyl carrier protein DELTA9 desaturase (1999), Biochemistry, 38, 12833-12840.
Organisms: Ricinus communis
Substrates and products: heptadecanoyl-[acyl-carrier protein] + reduced ferredoxin + O2 -> 9-heptadecenoyl-[acyl-carrier protein] + oxidized ferredoxin + H2O (very low activity, vegetative ferredoxin from Anabaena); hexadecanoyl-[acyl-carrier protein] + reduced ferredoxin + O2 + H+ <=> 9-hexadecenoyl-[acyl-carrier protein] + oxidized ferredoxin + H2O; nonadecanoyl-[acyl-carrier protein] + reduced ferredoxin + O2 -> 9-nonadecenoyl-[acyl-carrier protein] + oxidized ferredoxin + H2O (low activity, vegetative ferredoxin from Anabaena); octadecanoyl-[acyl-carrier protein] + reduced ferredoxin + O2 + H+ <=> 9-octadecenoyl-[acyl-carrier protein] + oxidized ferredoxin + H2O; pentadecanoyl-[acyl-carrier protein] + reduced ferredoxin + O2 -> 9-pentadecenoyl-[acyl-carrier protein] + oxidized ferredoxin + H2O (very low activity, vegetative ferredoxin from Anabaena); tetradecanoyl-[acyl-carrier protein] + reduced acceptor + O2 -> 9-tetradecenoyl-[acyl-carrier protein] + acceptor + H2O
Cofactors: Ferredoxin
Metals and ions: Iron
KM: 0.0013 mM for nonadecanoyl-[acyl-carrier protein]; 0.0033 mM for octadecanoyl-[acyl-carrier protein]; 0.0039 mM for tetradecanoyl-[acyl-carrier protein] (spinach acyl-carrier protein); 0.0058 mM for tetradecanoyl-[acyl-carrier protein]; 0.0059 mM for heptadecanoyl-[acyl-carrier protein]; 0.0083 mM for hexadecanoyl-[acyl-carrier protein]; 0.069 mM for pentadecanoyl-[acyl-carrier protein]
kcat: 0.00717 s-1 for tetradecanoyl-[acyl-carrier protein]; 0.0317 s-1 for pentadecanoyl-[acyl-carrier protein]; 0.095 s-1 for hexadecanoyl-[acyl-carrier protein]; 0.2 s-1 for nonadecanoyl-[acyl-carrier protein]; 0.233 s-1 for heptadecanoyl-[acyl-carrier protein]; 0.55 s-1 for octadecanoyl-[acyl-carrier protein]; 0.817 s-1 for tetradecanoyl-[acyl-carrier protein] (spinach acyl-carrier protein)

Gummeson, P.O.; Lenman, M.; Lee, M.; Singh, S.; Stymne, S. Characterization of acyl-ACP desaturases from Macadamia integrifolia Maiden & Betche and Nerium oleander L (2000), Plant Sci., 154, 53-60.
Organisms: Macadamia integrifolia, Nerium oleander
Substrates and products: palmitoyl-[acyl-carrier protein] + reduced acceptor + O2 -> 9-hexadecenoyl-[acyl-carrier protein] + acceptor + H2O [Macadamia integrifolia]; stearoyl-[acyl-carrier protein] + reduced acceptor + O2 -> oleoyl-[acyl-carrier protein] + acceptor + H2O [Macadamia integrifolia, Nerium oleander]
Cofactors: Ferredoxin [Macadamia integrifolia, Nerium oleander]
Source tissue: seed [Macadamia integrifolia]
Cloning: expression of cDNA in Escherichia coli [Macadamia integrifolia, Nerium oleander]

Shah, F.H.; Rashid, O.; San, C.T. Temporal regulation of two isoforms of cDNA clones encoding delta 9-stearoyl-ACP desaturase from oil palm (Elaeis guineensis) (2000), Plant Sci., 152, 27-33.
Organisms: Elaeis guineensis
Cofactors: Ferredoxin
Source tissue: mesocarp
Cloning: cloning of isoform 1; cloning of isoform 2

Schultz, D.J.; Suh, M.C.; Ohlrogge, J.B. Stearoyl-acyl carrier protein and unusual acyl-acyl carrier protein desaturase activities are differentially influenced by ferredoxin (2000), Plant Physiol., 124, 681-692.
Organisms: Coriandrum sativum, Pelargonium x hortorum, Spinacia oleracea
Cofactors: Ferredoxin [Spinacia oleracea]; Ferredoxin (highest activity with Anabaena or impatiens ferredoxin) [Pelargonium x hortorum]; Ferredoxin (highest activity with Anabaena ferredoxin) [Coriandrum sativum]

Whitney, H.; Sayanova, O.; Lewis, M.J.; Pickett, J.; Napier, J.A. Isolation of two putative acyl-acyl carrier protein desaturase enzymes from Kochia scoparia (2000), Biochem. Soc. Trans., 28, 623-624.
Organisms: Bassia scoparia
Cofactors: Ferredoxin
Source tissue: leaf (49000 Da isoform); seed (2 isoforms)
Subunits: x * 45000, isoform 1, SDS-PAGE; x * 49000, isoform 2, SDS-PAGE
Molecular weight: 45000 Da (x * 45000, isoform 1, SDS-PAGE); 49000 Da (x * 49000, isoform 2, SDS-PAGE)
Cloning: expression of 2 isoforms in Escherichia coli

Whittle, E.; Shanklin, J. Engineering D9-16:0-acyl carrier protein (ACP) desaturase specificity based on combinatorial saturation mutagenesis and logical redesign of the castor DELTA9-18:0-ACP desaturase (2001), J. Biol. Chem., 276, 21500-21505.
Organisms: Ricinus communis
Substrates and products: hexadecanoyl-[acyl-carrier protein] + reduced ferredoxin + O2 + H+ <=> 9-hexadecenoyl-[acyl-carrier protein] + oxidized ferredoxin + H2O; octadecanoyl-[acyl-carrier protein] + reduced ferredoxin + O2 + H+ <=> 9-octadecenoyl-[acyl-carrier protein] + oxidized ferredoxin + H2O; tetradecanoyl-[acyl-carrier protein] + reduced acceptor + O2 -> 9-tetradecenoyl-[acyl-carrier protein] + acceptor + H2O
Cofactors: Ferredoxin
KM: 0.00046 mM for octadecanoyl-[acyl-carrier protein] (wild type enzyme, pH and temperature not specified in the publication); 0.00055 mM for hexadecanoyl-[acyl-carrier protein] (T117R/G188L mutant enzyme); 0.00055 mM for hexadecanoyl-[acyl-carrier protein] (mutant enzyme T117R/G188L, pH and temperature not specified in the publication); 0.00098 mM for octadecanoyl-[acyl-carrier protein] (T117R/G188L mutant enzyme); 0.00098 mM for octadecanoyl-[acyl-carrier protein] (mutant enzyme T117R/G188L, pH and temperature not specified in the publication); 0.001 mM for tetradecanoyl-[acyl-carrier protein] (T117R/G188L mutant enzyme); 0.00464 mM for tetradecanoyl-[acyl-carrier protein]; 0.005 mM for hexadecanoyl-[acyl-carrier protein] (wild type enzyme, pH and temperature not specified in the publication)
kcat: 0.0065 s-1 for tetradecanoyl-[acyl-carrier protein]; 0.0273 s-1 for tetradecanoyl-[acyl-carrier protein] (T117R/G188L mutant enzyme); 0.0467 s-1 for hexadecanoyl-[acyl-carrier protein]; 0.0817 s-1 for octadecanoyl-[acyl-carrier protein] (T117R/G188L mutant enzyme); 0.422 s-1 for hexadecanoyl-[acyl-carrier protein] (T117R/G188L mutant enzyme); 0.705 s-1 for octadecanoyl-[acyl-carrier protein]
Variants: T117R/G188L (82fold higher specificity for palmitoyl-[acyl-carrier protein] with respect to wild-type)

Rogge, C.E.; Fox, B.G. Desaturation, chain scission, and register-shift of oxygen-substituted fatty acids during reaction with stearoyl-ACP desaturase (2002), Biochemistry, 41, 10141-10148.
Organisms: Ricinus communis
Substrates and products: 10-(heptyloxy)-decanoyl-[acyl-carrier protein] + reduced acceptor + O2 -> 9-hydroxynonanoyl-[acyl-carrier protein] + n-octanal + acceptor + H2O; 7-(decyloxy)-heptanoyl-[acyl-carrier protein] + reduced acceptor + O2 -> 7-dec-1-enyloxyheptanoyl-[acyl-carrier protein] + acceptor + H2O; 8-(nonyloxy)-octanoyl-[acyl-carrier protein] + reduced acceptor + O2 -> 8-hydroxyoctanoyl-[acyl-carrier protein] + 1-nonanal + acceptor + H2O; 9-(octyloxy)-nonanoyl-[acyl-carrier protein] + reduced acceptor + O2 -> 9-hydroxynonanoyl-[acyl-carrier protein] + 1-octanal + acceptor + H2O; octadecanoyl-[acyl-carrier protein] + reduced ferredoxin + O2 + H+ <=> 9-octadecenoyl-[acyl-carrier protein] + oxidized ferredoxin + H2O
Cofactors: Ferredoxin
KM: 0.0039 mM for octadecanoyl-[acyl-carrier protein]; 0.0066 mM for 7-(decyloxy)-heptanoyl-[acyl-carrier protein]; 0.0074 mM for 10-(heptyloxy)-decanoyl-[acyl-carrier protein]
kcat: 0.02 s-1 for 9-(octyloxy)-nonanoyl-[acyl-carrier protein]; 0.04 s-1 for 8-(nonyloxy)-octanoyl-[acyl-carrier protein]; 0.2 s-1 for 7-(decyloxy)-heptanoyl-[acyl-carrier protein]; 0.5 s-1 for 10-(heptyloxy)-decanoyl-[acyl-carrier protein]; 0.817 s-1 for octadecanoyl-[acyl-carrier protein]

Davydov, R.; Behrouzian, B.; Smoukov, S.; Stubbe, J.; Hoffman, B.M.; Shanklin, J. Effect of substrate on the diiron(III) site in stearoyl acyl carrier protein DELTA9-desaturase as disclosed by cryoreduction electron paramagnetic resonance/electron nuclear double resonance spectroscopy (2005), Biochemistry, 44, 1309-1315.
Organisms: Ricinus communis
Reaction and mechanism: stearoyl-[acyl-carrier protein] + 2 reduced ferredoxin [iron-sulfur] cluster + O2 + 2 H+ = oleoyl-[acyl-carrier protein] + 2 oxidized ferredoxin [iron-sulfur] cluster + 2 H2O (EPR and ENDOR studies, both major conformers of the diferric cluster have a mu-oxo bridge, structural alterations upon binding of substrate)
Cofactors: NADPH
Metals and ions: Iron (di-iron center)

Moche, M.; Shanklin, J.; Ghoshal, A.; Lindqvist, Y. Azide and acetate complexes plus two iron-depleted crystal structures of the di-iron enzyme DELTA9 stearoyl-acyl carrier protein desaturase: implications for oxygen activation and catalytic intermediates (2003), J. Biol. Chem., 278, 25072-25080.
Organisms: Ricinus communis
Metals and ions: Iron (di-iron center)
Crystal structure: in complex with azide or acetae, apo- and single-iron form

Serrano-Vega, M.J.; Venegas-Caleron, M.; Garces, R.; Martinez-Force, E. Cloning and expression of fatty acids biosynthesis key enzymes from sunflower (Helianthus annuus L.) in Escherichia coli (2003), J. Chromatogr. B, 786, 221-228.
Organisms: Helianthus annuus
Substrates and products: palmitoyl-[acyl-carrier protein] + reduced acceptor + O2 -> 9-hexadecenoyl-[acyl-carrier protein] + acceptor + H2O; stearoyl-[acyl-carrier protein] + reduced acceptor + O2 -> 9-octadecenoyl-[acyl-carrier protein] + acceptor + H2O
Subunits: x * 45000, SDS-PAGE, recombinant enzyme with His-tag
Molecular weight: 45000 Da (x * 45000, SDS-PAGE, recombinant enzyme with His-tag)

Salas, J.J.; Martinez-Force, E.; Garces, R. Biochemical characterization of a high-palmitoleic acid Helianthus annuus mutant (2004), Plant Physiol. Biochem., 42, 373-381.
Organisms: Helianthus annuus
Substrates and products: palmitoyl-[acyl-carrier protein] + reduced acceptor + O2 -> 9-hexadecenoyl-[acyl-carrier protein] + acceptor + H2O (stearoyl-substrate is about 100fold preferred over palmitoyl-substrate); stearoyl-[acyl-carrier protein] + reduced acceptor + O2 -> 9-octadecenoyl-[acyl-carrier protein] + acceptor + H2O (stearoyl-substrate is about 100fold preferred over palmitoyl-substrate)
Application: agriculture (mutant strain showing contents of up to 20% of unusual acyl chains such as 16:1DELTA9, 16:2DDELTA9,12, 18:1DELTA11, increase of enzyme activity in mutant)

Luo, T.; Peng, S.; Deng, W.; Ma, D.; Xu, Y.; Xiao, M.; Chen, F. Characterization of a New Stearoyl-acyl Carrier Protein Desaturase Gene from Jatropha curcas (2006), Biotechnol. Lett., 28, 657-662.
Organisms: Jatropha curcas
Natural substrates and products: stearoyl-[acyl-carrier protein] + ferredoxin + O2 -> oleoyl-[acyl-carrier protein] + oxidized ferredoxin + H2O
Cofactors: Ferredoxin (reduced spinach ferredoxin)
Specific activity: 0.000003 µmol/min/mg (His-tag fusion protein overexpressed in Escherichia coli M15 without ferredoxin, without IPTG-induction); 0.000082 µmol/min/mg (His-tag fusion protein overexpressed in Escherichia coli M15 without ferredoxin, IPTG-induced); 0.00157 µmol/min/mg (His-tag fusion protein overexpressed in Escherichia coli M15 with exogenous spinach ferredoxin, without IPTG-induction); 0.00795 µmol/min/mg (His-tag fusion protein overexpressed in Escherichia coli M15 with exogenous spinach ferredoxin, without IPTG-induced)
Source tissue: flower; fruit (highly expressed in developing fruits); husk (young); leaf (young and mature); root (young); seed (young); stem (young)
Molecular weight: 43000 Da (SDS-PAGE, overexpressed His-tag fusion protein); 45510 Da (precursor)
Cloning: cloned in pQE-30 vector and expressed in Escherichia coli strain M15, His-tag

Fofana, B.; Cloutier, S.; Duguid, S.; Ching, J.; Rampitsch, C. Gene expression of stearoyl-ACP desaturase and delta12 fatty acid desaturase 2 is modulated during seed development of flax (Linum usitatissimum) (2006), Lipids, 41, 705-712.
Organisms: Linum usitatissimum
Source tissue: bolls at different developmental stages, RT-PCR; ovary (flax ovary, RT-PCR)

Kachroo, A.; Shanklin, J.; Whittle, E.; Lapchyk, L.; Hildebrand, D.; Kachroo, P. The Arabidopsis stearoyl-acyl carrier protein-desaturase family and the contribution of leaf isoforms to oleic acid synthesis (2007), Plant Mol. Biol., 63, 257-271.
Organisms: Arabidopsis thaliana
Natural substrates and products: stearoyl-[acyl-carrier protein] + electron donor + O2 -> oleoyl-[acyl-carrier protein] + electron acceptor + H2O (preferred substrate for S-ACP-DES1, S-ACP-DES1 preferentially desaturates the substrate at C9 position); stearoyl-[acyl-carrier protein] + electron donor + O2 -> oleoyl-[acyl-carrier protein] + electron acceptor + H2O (preferred substrate for S-ACP-DES5, S-ACP-DES5 preferentially desaturates the substrate at C9 position); stearoyl-[acyl-carrier protein] + electron donor + O2 -> oleoyl-[acyl-carrier protein] + electron acceptor + H2O (S-ACP-DES3 preferentially desaturates the substrate at C9 position); stearoyl-[acyl-carrier protein] + electron donor + O2 -> oleoyl-[acyl-carrier protein] + electron acceptor + H2O (very low activity of S-ACP-DES4, S-ACP-DES4 preferentially desaturates the substrate at C9 position)
Substrates and products: palmitoyl-[acyl-carrier protein] + AH2 + O2 -> palmitoleoyl-[acyl-carrier protein] + A + H2O (preferred substrate for S-ACP-DES3, S-ACP-DES3 preferentially desaturates palmitoyl-[acyl-carrier protein] substrate at C9 position); palmitoyl-[acyl-carrier protein] + AH2 + O2 -> palmitoleoyl-[acyl-carrier protein] + A + H2O (S-ACP-DES1 is poorly active on palmitoyl-[acyl-carrier protein], S-ACP-DES1 preferentially desaturates the substrate at C9 position); palmitoyl-[acyl-carrier protein] + AH2 + O2 -> palmitoleoyl-[acyl-carrier protein] + A + H2O (S-ACP-DES4 is poorly active on palmitoyl-[acyl-carrier protein], S-ACP-DES4 preferentially desaturates the substrate at C9 position); palmitoyl-[acyl-carrier protein] + AH2 + O2 -> palmitoleoyl-[acyl-carrier protein] + A + H2O (S-ACP-DES5 poorly active on palmitoyl-[acyl-carrier protein], S-ACP-DES5 preferentially desaturates palmitoyl-[acyl-carrier protein] substrate at C9 position)
Inhibitors (-): inhibition of activity of 27% for S-ACP-DES5 in the presence of 5fold excess of unlabeled product oleoyl-[acyl-carrier protein]; inhibition of activity of 50% for S-ACP-DES4 in the presence of 5fold excess of unlabeled product oleoyl-[acyl-carrier protein]; inhibition of activity of 67% for S-ACP-DES3 in the presence of 5fold excess of unlabeled product oleoyl-[acyl-carrier protein] and 40% for S-ACP-DES3 in the presence of 5fold unlabeled product palmitoleoyl-[acyl-carrier protein], respectively; inhibition of activity of 73% for SSI2 in the presence of 5fold excess of unlabeled product oleoyl-[acyl-carrier protein] and 37% for SSI2 in the presence of 5fold unlabeled product palmitoleoyl-[acyl-carrier protein], respectively; inhibition of activity of 7% for S-ACP-DES1 in the presence of 5fold excess of unlabeled product oleoyl-[acyl-carrier protein]
Specific activity: S-ACP-DES1 shows no activity on the substrates myristoyl-[acyl-carrier protein], palmitoleoyl-[acyl-carrier protein] or oleoyl-[acyl-carrier protein]; S-ACP-DES3 shows no activity on the substrates myristoyl-[acyl-carrier protein], palmitoleoyl-[acyl-carrier protein] or oleoyl-[acyl-carrier protein]; S-ACP-DES4 shows no activity on the substrates myristoyl-[acyl-carrier protein], palmitoleoyl-[acyl-carrier protein] or oleoyl-[acyl-carrier protein]; S-ACP-DES5 shows no activity on the substrates myristoyl-[acyl-carrier protein], palmitoleoyl-[acyl-carrier protein] or oleoyl-[acyl-carrier protein]
Localisation: chloroplast stroma (predicted); mitochondrion (predicted)
Source tissue: flower (RT-PCR, gene-specific primers for the isoform); leaf (Northern blot, RT-PCR, gene-specific primers for the isoform); leaf (Northern blot, RT-PCR, gene-specific primers for the seven isoforms); root (RT-PCR, gene-specific primers for the isoform); silique (RT-PCR, gene-specific primers for the isoform); stem (RT-PCR, gene-specific primers for the isoform)
Molecular weight: 44180 Da (calculated from amino acid sequence); 45020 Da (calculated from amino acid sequence); 45290 Da (calculated from amino acid sequence); 45480 Da (calculated from amino acid sequence); 45690 Da (calculated from amino acid sequence); 45860 Da (calculated from amino acid sequence); 46950 Da (calculated from amino acid sequence)
Cloning: S-ACP-DES1 expressed in Escherichia coli; S-ACP-DES3 enzyme expressed in Escherichia coli; S-ACP-DES4 enzyme expressed in Escherichia coli; S-ACP-DES5 enzyme expressed in Escherichia coli
Purification: overexpressed S-ACP-DES1 enzyme; overexpressed S-ACP-DES3 enzyme; overexpressed S-ACP-DES4 enzyme; overexpressed S-ACP-DES5 enzyme

Enzyme: EC 1.14.19.2: stearoyl-[acyl-carrier-protein] 9-desaturase.
Class: Oxidoreductases > Acting on paired donors, with incorporation or reduction of molecular oxygen > With oxidation of a pair of donors resulting in the reduction of O2 to two molecules of water
Synonyms: acyl-ACP-desaturase, acyl-[acyl-carrier-protein] desaturase, ahSAD3A, ahSAD3B, AtSAD1, CrFAB2, CSAD, DELTA9 desaturase, DELTA9-stearoyl-ACP-desaturase-C, DesA1, DesA2, desaturase, acyl-[acyl carrier protein], EC 1.14.99.6, FAB, FAB2, Gmsacpd-c, NbSACPD-A, NbSACPD-B, NbSACPD-C, OeSAD2, OeSAD3, OsSAD1, OsSAD2, OsSAD3, PpSAD, PtSAD, S-ACP-DES, S-ACP-DES1, S-ACP-DES2, S-ACP-DES3, S-ACP-DES4, S-ACP-DES5, S-ACP-DES6, SACPD, SACPD-C, SAD, SAD1, SAD2, SAD3, SAD4, SAD6, SAD7, SAD8, SLL1, SSI2 desaturase, SSI2/FAB2, stearoyl-ACP desaturase, stearoyl-acyl carrier protein (ACP) desaturase, stearoyl-acyl carrier protein desaturase, stearoyl-acyl carrier protein desaturase 3, stearoyl-acyl carrier protein desaturase-1, stearoyl-acyl carrier protein fatty acid desaturase, stearoyl-[acyl carrier protein] desaturase, stearyl acyl carrier protein desaturase, stearyl-ACP desaturase, stearyl-acyl carrier protein desaturase, Tc01g009910, Tc04g005590, Tc04g017510, Tc04g017520, Tc04g017540, Tc05g012840, Tc08g012550, Tc09g024040, TcSAD1, TcSAD2, TcSAD3, TcSAD4, TcSAD5, TcSAD6, TcSAD7, TcSAD8, XsSAD, ZmSAD1
KEGG pathways: Biosynthesis of unsaturated fatty acids; Fatty acid biosynthesis
MetaCyc pathways: oleate biosynthesis I (plants); palmitoleate biosynthesis II (plants and bacteria)
Jaworski 1974, Protein: P22243 (safflower)
Knutzon 1991, Protein: P22337 (castor bean)
Shanklin 1991, Protein: avocado [Persea americana]; P22337 [Ricinus communis]
Thompson 1991, Protein: P22243
McKeon 1982, Protein: P22243
Schneider 1992, Protein: P22337
McKeon 1981, Protein: P22243
Nagai 1966, Protein: spinach [Spinacia oleracea]
Stumpf 1976, Protein: soybean
Fox 1993, Protein: P22337
Schultz 1996, Protein: geranium
Cahoon 1997a, Protein: P22337
Cahoon 1997b, Protein: milkweed
Cahoon 1998, Protein: fad1 (O65040) (cat's claw) [Bignonia unguis-cati]; P22337 [Ricinus communis]
Broadwater 1998, Protein: P22337
Haas 1999, Protein: P22337
Shah 2000, Protein: Q9XFH1 (oil palm, clone 1; Q9XFH1: oil palm, clone 2)
Schultz 2000, Protein: coriander [Coriandrum sativum]
Whittle 2001, Protein: P22337
Rogge 2002, Protein: P22337
Moche 2003, Protein: P22337
Serrano-Vega 2003, Protein: O24498
Salas 2004, Protein: mutant strain showing contents of up to 20% of unusual acyl chains, increase of enzyme activity in mutant
Luo 2006, Protein: Q4JIJ4
Fofana 2006, Names used: SAD
Kachroo 2007, Protein: FAB2 (O22832), S-ACP-DES6 (Q84VY3), S-ACP-DES1 (Q9LF04), S-ACP-DES3 (Q9LF05), S-ACP-DES5 (Q9M879), S-ACP-DES4 (Q9M880), S-ACP-DES2 (Q9M881) (S-ACP-DES6 (Q84VY3): seven isoforms)
Kachroo 2007, Names used: S-ACP-DES1; S-ACP-DES2; S-ACP-DES3; S-ACP-DES4; S-ACP-DES5; S-ACP-DES6; SSI2/FAB2